Pathway figure: Pathway-guided treatment in prostate cancer
Paper: Advancing Precision Medicine for Prostate Cancer Through Genomics. Sameek Roychowdhury, et al. J Clin Oncol. 2013 May 20;31(15):1866-1873. PMC3808235, F1
Possible Homo sapiens genes, matched automatically to the figure's text: PTEN, MTOR, AR, AURKA

Caption: Pathway-guided treatment in prostate cancer. This diagram highlights pathways for targeting in prostate cancer, including the phosphatidylinositide 3-kinase (PI3K) pathway, ETS rearrangements, and androgen signaling. Green indicates putative treatment hypotheses for relevant pathways. Each of these pathways can be driven by genomic aberrations, such as point mutations, copy number alterations, and rearrangements. The diagram also highlights less common driving mutations involving RAS, RAF, and AKT oncogenes. Furthermore, there is potential for cooperation between pathways because these are not necessarily mutually exclusive. Genes highlighted in gold have known genomic alterations. AR, androgen receptor; mTOR, mammalian target of rapamycin, PARP, poly (ADP-ribose) polymerase; RTK, receptor tyrosine kinase.
